Complex: CCND3-CDK4 complex
Species: Homo sapiens
Database: CORUM
Description: Endogenous D-type cyclins, acting with cdk4/6, are able to phosphorylate pRb only partially, a process that is likely to be completed by cyclin E-cdk2 complexes (PMID: 9447971).
Functions: mitotic cell cycle; nucleus; protein phosphorylation; cyclin D3-CDK4 complex
Drugs: Crystal structure of active CDK4-cyclin D3 complex was bound to abemaciclib. Palbociclib and abemaciclib, in combination with aromatase inhibitors have demonstrated significantly improved progression-free survival in women with HR+, HER2- ABC4,5 breast cancer. Sustained binding of abemaciclib to CDK4 leads to potent cell cycle inhibition in breast cancer cell lines and prevents rebound activation of downstream signaling (PMID: 36446794).
Cell line: SaOS-2 cells; U2-OS cells
Purification: coimmunoprecipitation; far western blotting; fluorescence microscopy
Reference: PMID 9447971

Subunits (2):
- CCND3 (cyclin D3): G1/S-specific cyclin-D3
- CDK4 (cyclin dependent kinase 4): Cyclin-dependent kinase 4
